MNXR205620: reaction in the MetaNetX namespace

Reaction: S-adenosyl-L-homocysteine + Ne,Ne dimethyllysine = S-adenosyl-L-methionine + Protein N6-Methyl-L-Lysine
Not balanced or not checked.

The same reaction in each source database:
- VMH HMR_6976: S-Adenosyl-L-methionine + Protein N6-Methyl-L-Lysine => S-Adenosyl-L-homocysteine + Protein N6,N6-dimethyl-L-lysine
